MNXR155661: Diacyl sn glycerol lipase extracellular hexadecanoate

Reaction: hexadecanoate + 1 Acyl sn glycerol hexadecanoate = 1,2-dihexadecanoyl-sn-glycerol + H2O
Not balanced or not checked.

The same reaction in each source database:
- BiGG DAGLIPA160ex (Diacyl sn glycerol lipase extracellular hexadecanoate): H+ + Hexadecanoate (n-C16:0) + 1 Acyl sn glycerol  hexadecanoate = H2O H2O + 1,2-Diacyl-sn-glycerol (dihexadecanoyl, n-C16:0)
